Regulon: PreQ1 regulon
Species: Clostridium bolteae ATCC BAA-613
Database: RegPrecise 3
Biological process: Queuosine biosynthesis
Effector: Pre-queuosine1
Regulator family: RF00522
Regulog: PreQ1 - Clostridiaceae
Regulator type: RNA regulatory element
Size: 1 genes in 1 operons
Method: comparative genomics reconstruction; positions are relative to the first gene's start codon

Regulated operons:
Operon queT
  Element: GACCGGTGTGTTCGA... at -57 (score 19.8)
  queT (CLOBOL_02330): Substrate-specific component QueT (COG4708) of predicted queuosine-regulated ECF transporter
